Reaction class: C1x-C2a:O2x-*:C1y-C2b; C1y-C2b:O2x-*:C1a+C1x-C1a+C2a
KEGG reaction class RC01460 (atom-type changes at the reaction centre, the different atoms and the matched atoms)

## Substrate-product pairs
- Propylene / (2R)-1,2-Epoxypropane
- Propylene / (S)-1,2-Epoxypropane
- Propylene / 1,2-Epoxypropane

## Reactions
- Propylene + NADH + H+ + Oxygen <=> (2R)-1,2-Epoxypropane + NAD+ + H2O (R05729)
- Propylene + NADH + H+ + Oxygen <=> (S)-1,2-Epoxypropane + NAD+ + H2O (R05730)
- Propylene + NADH + H+ + Oxygen <=> 1,2-Epoxypropane + NAD+ + H2O (R07194)
